Reaction: H2O + O2 + Aminoacetone <-> NH3 + H2O2 + Methylglyoxal (SABIO-RK)
Pathways: Glycine, Serine and Threonine metabolism; Metabolic pathways; Nitrogen metabolism
KEGG Reaction: R02529